(5S)-hydroperoxy-(18S)-hydroxy-(6E,8Z,11Z,14Z,16E)-eicosapentaenoate (cpd37382) in ModelSEED biochemistry

formula C20H29O5, charge -1; SMILES CC[C@H](O)/C=C/C=C\C/C=C\C/C=C\C=C\[C@H](CCCC(=O)[O-])OO; InChIKey JIOJPWROWDJRKM-SFHVADPASA-M

Synonyms: (5S,6E,8Z,11Z,14Z,16E,18S)-5-hydroperoxy-18-hydroxyicosa-6,8,11,14,16-pentaenoate; 18(S)-hydroxy-5(S)-HpEPE(1-); 18S-hydroxy-5S-HpEPE(1-)

ChEBI 132091

Formed in:
- O2 + (18S)-hydroxy-(5Z,8Z,11Z,14Z,16E)-eicosapentaenoate => (5S)-hydroperoxy-(18S)-hydroxy-(6E,8Z,11Z,14Z,16E)-eicosapentaenoate (rxn52912)
Consumed in:
- (5S)-hydroperoxy-(18S)-hydroxy-(6E,8Z,11Z,14Z,16E)-eicosapentaenoate => H2O + (5S,6S)-epoxy-(18S)-hydroxy-(7E,9E,11Z,14Z,16E)-eicosapentaenoate (rxn50945)
- 2 H+ + Donor-H2 + (5S)-hydroperoxy-(18S)-hydroxy-(6E,8Z,11Z,14Z,16E)-eicosapentaenoate <=> H2O + Sulfur-Acceptors + 18S-resolvin E2 (rxn53241)